N-7-(2-(nitrophenyldithio)ethyl)mitomycin C
Rattus norvegicus, Comparative Toxicogenomics Database, MeSH C055172

N-7-(2-(nitrophenyldithio)ethyl)mitomycin C results in decreased expression of protein:
- Abcb1b (PMID 9815817)
